alkaline phosphatase
KEGG ortholog K01077
Symbol: ALP, phoA, phoB
EC: 3.1.3.1

Reactions catalysed
- Thiamin monophosphate + H2O <=> Thiamine + Orthophosphate (R02135)
- 7,8-Dihydroneopterin 3'-triphosphate + 3 H2O <=> 7,8-Dihydroneopterin + 3 Orthophosphate (R04620)

Pathways
- Thiamine metabolism (map00730)
- Folate biosynthesis (map00790)
- Metabolic pathways (map01100)
- Biosynthesis of cofactors (map01240)
- Two-component system (map02020)
- Phagosome (map04145)

Modules
- Tetrahydrofolate biosynthesis, GTP => THF (M00126)

Diseases
- Hypophosphatasia (H00213)

Functional classification
- KEGG Orthology (KO) > Brite Hierarchies > Protein families: signaling and cellular processes > Exosome
- KEGG Orthology (KO) > Brite Hierarchies > Protein families: signaling and cellular processes > Glycosylphosphatidylinositol (GPI)-anchored proteins
- Enzymes > 3. Hydrolases > 3.1  Acting on ester bonds > 3.1.3  Phosphoric-monoester hydrolases > 3.1.3.1  alkaline phosphatase
- Exosome > Exosomal proteins > Exosomal proteins of other body fluids (saliva and urine)
- Glycosylphosphatidylinositol (GPI)-anchored proteins > Enzymes

Genes in model organisms
- Homo sapiens (human): ALPI, ALPL, ALPP, ALPG
- Mus musculus (house mouse): Alpl, Akp3, Alppl2, Alpi
- Drosophila melanogaster (fruit fly): Alp10, Alp5, Alp4, Alp12, Alp6, Alp8, Alp2, Alp7, Alp9, Alp13, Alp1, Alp11, phu
- Saccharomyces cerevisiae (budding yeast): PHO8
- Escherichia coli K-12 MG1655: phoA
- Bacillus subtilis subsp. subtilis 168: phoB, phoA
- Rattus norvegicus (rat): Alpp, Alpi, Alpl, Alpg, Akp3
- Danio rerio (zebrafish): alp3, alpl, alpi.1, alpi.2
- Schizosaccharomyces pombe (fission yeast): pho8
- Pseudomonas aeruginosa PAO1: phoA

Cross-references
- COG: COG1785
- GO: 0004035

References
- Yang MY et al. A novel Drosophila alkaline phosphatase specific to the ellipsoid body of the adult brain and the lower Malpighian (renal) tubule. Genetics 154:285-97 (2000)
